A biochemical reaction

## Equation
(3S)-3-Hydroxyacyl-CoA <=> trans-2,3-Dehydroacyl-CoA + H2O

## Compounds
- H2O (C00001, H2O)
- (3S)-3-Hydroxyacyl-CoA (C00640, C24H39N7O18P3SR)
- trans-2,3-Dehydroacyl-CoA (C00658, C24H37N7O17P3SR)

## Substrate-product pairs
- (3S)-3-Hydroxyacyl-CoA / trans-2,3-Dehydroacyl-CoA (RC00770)

## Pathways
- Fatty acid elongation (map00062)

## Modules
- Fatty acid elongation in mitochondria (M00085)

The reaction described above: (3S)-3-hydroxyacyl-CoA hydro-lyase
KEGG reaction R02685

## Enzymes
- enoyl-CoA hydratase (EC 4.2.1.17)
- medium-chain-enoyl-CoA hydratase (EC 4.2.1.74)

## Orthologs
- enoyl-CoA hydratase (ECHS1, K07511): human ECHS1
- enoyl-CoA hydratase / long-chain 3-hydroxyacyl-CoA dehydrogenase (HADHA, K07515): human HADHA

## Cross-references
- RHEA: 16108
